Curated chemical-gene interactions, Comparative Toxicogenomics Database
Organism: Rattus norvegicus

Interactions in context:
- the compound affects the reaction [NAD affects the activity of IDH protein] (PMID 2174588)

Compound: Guanosine Monophosphate (MeSH D006157)
